Pathway figure: Architecture of the Fanconi anemia (FA) core complex, with FAAPs (Fanconi anemia–associated proteins) indicated by numbers
Paper: The Fanconi Anemia Pathway in Cancer. Joshi Niraj, et al. Annu Rev Cancer Biol. 2019 Mar;3:457-478. PMC6417835, F3
Automatic matches of the figure's words to Homo sapiens gene names (unchecked): FANCM, REV1, FANCF, FANCG, FANCA, FANCC, FANCB, FANCL, UBE2T, FANCE
Automatic matches of the figure's words to Mus musculus gene names (unchecked): Fancm, Rev1, Fancf, Fancg, Fanca, Fancc, Fancb, Fancl, Ube2t, Fance

Caption: Architecture of the Fanconi anemia (FA) core complex, with FAAPs (Fanconi anemia–associated proteins) indicated by numbers. The FAAP20-FANCG-FANCA subcomplex (red dotted line) is a link between the translesion synthesis (TLS) complex and the FA pathway through a direct interaction between FAAP20 and REV1, which interacts with REV3-REV7 (purple dotted line). FANCA gains its stability by binding to FAAP20, a small UBZ4-containing zinc finger protein that prevents its SUMOylation and RNF4-mediated degradation. The ternary complex FANCF-FANCC-FANCE (orange dotted line) bridges FANCD2, the substrate to the ICL-recognizing anchoring complex consisting of FANCM and FAAPs (gray solid line). Current understanding of mechanisms of FANCD2 monoubiquitination derived from biochemical and genetic approaches suggests that the FANCB-FANCL-FANC100-UBE2T complex (yellow dotted line) is a minimum module for FANCD2 and FANCI monoubiquitination.
